Negative Regulation of MDA5 signaling

Organism: Gallus gallus
Source: Reactome R-GGA-1227888; GO: negative regulation of innate immune response (GO:0045824)

Part of: RLR (RIG-like receptor) mediated induction of IFN alpha/beta

Antiviral responses must be tightly regulated in order to prevent uncontrolled production of type I IFN that may lead to damage of host's cells and tissues.
Evidence (PubMed): 18703349

Steps (the source gives no order):

Reaction 1: Inhibition of MDA5-IPS1 signaling by Atg5-Atg12 conjugate
Predicted chicken autophagy protein 5 (Atg5) and autophagy-related protein 12 (Atg12) show 90 and 58% amino acid sequence identity to their human counterparts respectively. In mammals, Atg5-Atg12 conjugate negatively regulates RLR signaling pathway in both resting as well as virus-triggered cells by direct interaction with caspase recruitment domains (CARDs) of RIG-I/MDA5 and IPS-1. Thus, the ATG5-ATG12 conjugate intercalate between the CARDs of RIG-I/MDA5 and IPS-1 and inhibits signal transmission, resulting in suppression of type I IFN production and innate antiviral immune responses.
Inputs: viral dsRNA:MDA5 [cytosol] + 2 Atg5-Atg12 conjugate [cytosol] + 2 MAVS (RCJMB04_11a3) [mitochondrial outer membrane]
Outputs: dsRNA:MDA5:Atg5-Atg12:IPS1 [mitochondrial outer membrane]
Where:
  viral dsRNA:MDA5 = complex of 2 MDA5, IBV dsRNA intermediate form
  Atg5-Atg12 conjugate = complex of Atg12, Atg5 (RCJMB04_32k8)
  dsRNA:MDA5:Atg5-Atg12:IPS1 = complex of viral dsRNA:MDA5, 2 Atg5-Atg12 conjugate, 2 MAVS (RCJMB04_11a3)
Evidence (PubMed): 17709747

Reaction 2: NLRC5 binds to CARD domain of Mda5 and prevents IPS1 binding
Predicted chicken NLRC5 shows 34% amino acid sequence identity to its human counterpart. Mammalian NLRC5 blocks the CARD-CARD interaction between IPS-1 and RIG-1/MDA5 by specific binding to the CARD domains of RIG-1/ MDA5.
Inputs: viral dsRNA:MDA5 + 2 NLRC5 (NRLC5)
Outputs: viral dsRNA:MDA5:NLRC5
Compartment: cytosol
Where:
  viral dsRNA:MDA5:NLRC5 = complex of 2 NLRC5 (NRLC5), 2 MDA5, IBV dsRNA intermediate form
Evidence (PubMed): 20434986
Follows, from another pathway: dsRNA binds to MDA5 (in RLR (RIG-like receptor) mediated induction of IFN alpha/beta)

Reaction 3: ITCH homolog downregulates MDA5/IPS1 signaling
Predicted chicken ITCH shows 86% amino acid sequence identiti to its human ortholog. In mammals, ITCH, also known as AIP4 (atrophin 1-interacting protein-4), negatively regulates RLR signaling through Lys-48 linked polyubiquitination of IPS-1 resulting in IPS-1 proteasomal degradation.
Inputs: dsRNA:MDA5:IPS1 [mitochondrial outer membrane] + K48-linked polyubiquitin chain [cytosol]
Outputs: dsRNA:MDA5:IPS1:K48-pUb [mitochondrial outer membrane]
Catalysed by: ITCH(1-867) [cytosol], ubiquitin-ubiquitin ligase activity (active unit: ITCH(1-867))
Where:
  dsRNA:MDA5:IPS1 = complex of viral dsRNA:MDA5, 2 MAVS (RCJMB04_11a3)
  dsRNA:MDA5:IPS1:K48-pUb = complex of dsRNA:MDA5:IPS1, K48-linked polyubiquitin chain
Evidence (PubMed): 19881509

Reaction 4: NLRX1 inhibits IPS1 signaling
NLRX1 is a member of nucleotide-binding domain and leucine-rich repeat containing (NLR) protein family. Upon viral stimulation mammalian NLRX1 competes with RIG-I for IPS-1 interaction and has been identified as a negative regulator of RLR signaling.
Inputs: NLRX1(1-1025) + MAVS (RCJMB04_11a3)
Outputs: IPS1: NLRX1
Compartment: mitochondrial outer membrane
Where:
  IPS1: NLRX1 = complex of NLRX1(1-1025), MAVS (RCJMB04_11a3)
Evidence (PubMed): 18200010

Participating genes (7): ATG12, ITCH, MDA5, NLRX1, NRLC5, RCJMB04_11a3, RCJMB04_32k8